The Bacterophage Dp-1 Holin (Dp-1 Holin) Family (TC 1.E.24)

Transporter Classification Database family. Class 1: Channels/Pores; subclass 1.E: Holins. 7 transport systems.

1.E.24.1.1  The phage Dp-1 holin (74 aas) (Sheehan et al., 1997)
Example: Holin of Dp-1 Bacteriophage (O03978) [Phage]
Protein: dph (O03978) - Holin - Pneumococcus phage Dp-1 (Bacteriophage Dp-1) - 2 TMS - Host membrane / Multi-pass membrane protein
PMIDs: 9379901

1.E.24.1.2  The enterococcal chromosomal holin (68 aas)
Example: Holin of Enterococcus faecalis (Q830I1) [Firmicutes]
Protein: Q830I1 - Holin - Enterococcus faecalis (Streptococcus faecalis) - 2 TMS - Host membrane / Multi-pass membrane protein
PMIDs: 12663927

1.E.24.1.3  Phage PhiAM2 holin (74 aas) (Identical to Lactococcus phage ul36 gpOfr74B holin (Labrie et al. 2004)).
Example: Holin of PhiAM2 Bacteriophage (Q9G090) [Phage]
Protein: Q9G090 - Holin - Lactococcus phage phiAM2 - 2 TMS - Host membrane / Multi-pass membrane protein
PMIDs: 11004183

1.E.24.1.4  Holin of 74 aas and 2 TMSs (Roces et al. 2016). It is identical to the holin of Lactococcal Prophage TP712 (Escobedo et al. 2019).
Example: Holin of Lactococcus lactis subsp. cremoris (A2RJJ3); identical to the holin of [Firmicutes]
Protein: A2RJJ3 - Putative holin - Lactococcus lactis subsp. cremoris (strain MG1363) - 2 TMS - Host membrane / Multi-pass membrane protein
PMIDs: 17307855

1.E.24.1.5  Putative chromosomal holin (87 aas)
Example: Holin of Bifidobacterium adolescentis (A7A6X9) [Actinobacteria]
Protein: A7A6X9 - Holin - Bifidobacterium adolescentis L2-32 - 2 TMS - Host membrane / Multi-pass membrane protein

1.E.24.2.1  Holin family protein
Example: Holin family protein of Solobacterium moorei [Firmicutes]
Protein: E7MNX8 - Holin family protein - Solobacterium moorei F0204 - 2 TMS

1.E.24.3.1  Uncharacterized protein
Example: Uncharacterized protein of Collinsella tanakaei [Actinobacteria]
Protein: G1WGA3 - Putative uncharacterized protein - Collinsella tanakaei YIT 12063 - 2 TMS